Relations between molecules in a Homo sapiens pathway from INOH.
These relations were computed from reaction records, so a cited paper may support only one of the underlying steps. Where INOH names a whole class, such as kinases, every member is listed, tested or not.

JAK2 changes the state of EPOR [PMID 1375226, 15541651, 15752978, 22509308]; PIK3R1 [PMID 1375946, 1381348, 1718989, 7499247, 7499365, 7508938 and 59 more]; STAT1 [PMID 1281555, 7510216, 7512451, 7514165, 7521688, 7537214 and 187 more]; STAT3 [PMID 7510216, 7512451, 7521688, 7574495, 7722452, 8140422 and 466 more]; STAT5A [PMID 7521688, 7537213, 7608147, 7720707, 7744007, 8197455 and 182 more]; STAT5B [PMID 7521688, 7537213, 7608147, 7720707, 7744007, 8197455 and 51 more].
JAK2 controls phosphorylation of EPOR [PMID 15541651, 15752978]; PIK3R1 [PMID 7499365, 7675087, 8916957, 9065461, 9414268, 11160325 and 3 more]; PIK3R2 [PMID 15752978]; STAT1 [PMID 1281555, 7514165, 7537214, 7690989, 8156998, 8164674 and 158 more]; STAT3 [PMID 7722452, 8626374, 8631962, 8782827, 9038232, 9153303 and 435 more]; STAT5A [PMID 7537213, 7720707, 8671609, 8977232, 9153303, 9389692 and 147 more]; STAT5B [PMID 7537213, 7720707, 8671609, 8977232, 9153303, 9389692 and 15 more].
Found in complexes with one another: EPOR, JAK2, PIK3CA, PIK3R1 [PMID 10372961, 10508235, 11114738, 12039028, 13678960, 14681455 and 10 more].
Found in complexes with one another: EPOR, JAK2, PIK3CB, PIK3R2 [PMID 10372961, 10508235, 14681455, 15752978, 15996891, 16307172 and 5 more].
Found in complexes with one another: EPOR, JAK2, PIK3CD, PIK3R1 [PMID 10372961, 10508235, 11114738, 13678960, 14681455, 15689573 and 7 more].
Found in complexes with one another: EPOR, JAK2, STAT5A, STAT5B [PMID 12039028, 14564341, 14681455, 15125881, 15561601, 15752978 and 1 more].
Found in complexes with one another: EPO, EPOR, JAK2 [PMID 9774108, 15561601, 15752978].
Found in complexes with one another: EPOR, JAK2, STAT3 [PMID 10857556, 12039028, 12040185, 15752978, 16322778, 18238793].
Found in complexes with one another: PIK3CB, PIK3R1 [PMID 10372961, 10508235, 11114738, 13678960, 14681455, 15689573 and 7 more].
Found in complexes with one another: PIK3CA, PIK3R2 [PMID 10372961, 10508235, 14681455, 15996891, 16307172, 16621671 and 4 more].
Found in complexes with one another: PIK3CD, PIK3R2 [PMID 9113989, 10372961, 10508235, 14681455, 15996891, 16307172 and 4 more].

Genes (12): EPO, EPOR, JAK2, PIK3CA, PIK3CB, PIK3CD, PIK3R1, PIK3R2, STAT1, STAT3, STAT5A, STAT5B

Pathway: EPO signaling pathway(JAK2 STAT1 STAT3 STAT5) ( EPO signaling pathway(JAK2 STAT1 STAT3 STAT5) )